MNXR181974: Ara-C kinase

Reaction: H(+) (MNXM1) + dCMP (MNXM266) + dGDP (MNXM436) = dGTP (MNXM344) + 2'-deoxycytidine (MNXM704)
Mass and charge balanced.
Compounds:
- H(+) (MNXM1; mnx:PROTON), H, charge 1, SMILES [H+]
- dCMP (MNXM266; chebi:57566), C9H12N3O7P, charge -2, SMILES NC1=NC(=O)N([C@H]2C[C@H](O)[C@@H](COP(=O)([O-])[O-])O2)C=C1
- dGDP (MNXM436; chebi:58595), C10H12N5O10P2, charge -3, SMILES NC1=NC2=C(N=CN2[C@H]2C[C@H](O)[C@@H](COP(=O)([O-])OP(=O)([O-])[O-])O2)C(=O)N1
- dGTP (MNXM344; chebi:61429), C10H12N5O13P3, charge -4, SMILES NC1=NC2=C(N=CN2[C@H]2C[C@H](O)[C@@H](COP(=O)([O-])OP(=O)([O-])OP(=O)([O-])[O-])O2)C(=O)N1
- 2'-deoxycytidine (MNXM704; chebi:15698), C9H13N3O4, charge 0, SMILES NC1=NC(=O)N([C@H]2C[C@H](O)[C@@H](CO)O2)C=C1
EC numbers: 2.7.1.74 (deoxycytidine kinase)

The same reaction in each source database:
- ModelSEED rxn36684 (Ara-C kinase; 2'-deoxycytidine kinase; DEOXYCYTIDINE-KINASE-RXN.c.metaexp.DGDP_DGTP; NTP:deoxycytidine 5'-phosphotransferase; arabinofuranosylcytosine kinase; deoxycytidine kinase; deoxycytidine kinase (phosphorylating); deoxycytidine-cytidine kinase): dGTP + Deoxycytidine = H+ + dCMP + dGDP
